# TAB1
Type: protein
Organism: Homo sapiens
Identifier: Q15750
Protein name: TGF-beta-activated kinase 1 and MAP3K7-binding protein 1

Targets:
TAB1 up-regulates JNK (protein family) by binding. PMID 25290089
TAB1 up-regulates the activity of MAP3K7 by binding. PMID 17299140, PMID 8638164
TAB1 up-regulates the activity of MAPK14 by binding. PMID 16407200, PMID 11847341
TAB1 up-regulates p38 (protein family) by binding. PMID 25290089
TAB1 down-regulates ROR2 by phosphorylation. PMID 18762249